tnfrsfa (ZFIN:ZDB-GENE-010802-1)
Organism: Danio rerio
Type: Gene Ontology causal activity model

Annotated activities:
- tnfrsfa acts causally upstream of or within positive regulation of apoptotic process [PMID 16888647]